Organism: Homo sapiens (Human)

Member: Phosphatidylserine decarboxylase proenzyme, mitochondrial, gene PISD, UniProt Q9UG56, EC 4.1.1.65
  a 1,2-diacyl-sn-glycero-3-phospho-L-serine + H(+) => a 1,2-diacyl-sn-glycero-3-phosphoethanolamine + CO2 [RHEA:20828] PMID:30858161
  Cofactors: pyruvate
  Location: [Phosphatidylserine decarboxylase beta chain]: Mitochondrion inner membrane; Single-pass membrane protein; Intermembrane side. [Phosphatidylserine decarboxylase alpha chain]: Mitochondrion inner membrane; Peripheral membrane protein; Intermembrane side. Cytoplasm. [Isoform 1]: Mitochondrion inner membrane. [Isoform 2]: Mitochondrion inner membrane. Lipid droplet
  Function: Catalyzes the formation of phosphatidylethanolamine (PtdEtn) from phosphatidylserine (PtdSer) (PubMed:30488656, PubMed:30858161). Plays a central role in phospholipid metabolism and in the interorganelle trafficking of phosphatidylserine. May be involved in lipid droplet biogenesis at the endoplasmic reticulum membrane (By similarity).
  Evidence for the pathway: experimental (PMID:30858161)

Sub-pathway: phosphatidylethanolamine from ethanolamine
Step 1 of 3: Choline kinase alpha, gene CHKA, UniProt P35790, EC 2.7.1.32, 2.7.1.82
  choline + ATP => phosphocholine + ADP + H(+) [RHEA:12837] PMID:17007874, PMID:19915674, PMID:23416529, PMID:34077757, PMID:35202461
  ethanolamine + ATP => phosphoethanolamine + ADP + H(+) [RHEA:13069] PMID:17007874, PMID:19915674
  L-tyrosyl-[protein] + ATP => O-phospho-L-tyrosyl-[protein] + ADP + H(+) [RHEA:10596] PMID:34077757
  Regulation: Homodimerization or heterodimerization is required for the choline and ethanolamine kinase activities.
  Location: Cytoplasm, cytosol. [Isoform 1]: Lipid droplet
  Evidence for the pathway: curator inference (PMID:17007874, PMID:19915674)
Step 1 of 3: Choline/ethanolamine kinase, gene CHKB, UniProt Q9Y259, EC 2.7.1.32, 2.7.1.82
  choline + ATP => phosphocholine + ADP + H(+) [RHEA:12837] PMID:19915674, PMID:21665002
  ethanolamine + ATP => phosphoethanolamine + ADP + H(+) [RHEA:13069] PMID:19915674
  Function: Has a key role in phospholipid metabolism, and catalyzes the first step of phosphatidylethanolamine and phosphatidylcholine biosynthesis.
  Evidence for the pathway: curator inference (PMID:19915674)
Step 1 of 3: Ethanolamine kinase 1, gene ETNK1, UniProt Q9HBU6, EC 2.7.1.82
  ethanolamine + ATP => phosphoethanolamine + ADP + H(+) [RHEA:13069] PMID:11044454
  Location: Cytoplasm
  Evidence for the pathway: experimental (PMID:11044454)
Step 1 of 3: Ethanolamine kinase 2, gene ETNK2, UniProt Q9NVF9, EC 2.7.1.82
  ethanolamine + ATP = phosphoethanolamine + ADP + H(+) [RHEA:13069]
  Function: Catalyzes the ATP-dependent phosphorylation of ethanolamine to phosphoethanolamine (By similarity). Highly specific for ethanolamine phosphorylation and does not exhibit choline kinase activity (By similarity).
  Evidence for the pathway: by similarity
Step 2 of 3: Ethanolamine-phosphate cytidylyltransferase, gene PCYT2, UniProt Q99447, EC 2.7.7.14
  phosphoethanolamine + CTP + H(+) => CDP-ethanolamine + diphosphate [RHEA:24592] PMID:31637422, PMID:9083101
  Function: Ethanolamine-phosphate cytidylyltransferase that catalyzes the second step in the synthesis of phosphatidylethanolamine (PE) from ethanolamine via the CDP-ethanolamine pathway (PubMed:31637422, PubMed:9083101). Phosphatidylethanolamine is a dominant inner-leaflet phospholipid in cell membranes, where it plays a role in membrane function by structurally stabilizing membrane-anchored proteins, and participates in important cellular processes such as cell division, cell fusion, blood coagulation, and apoptosis (PubMed:9083101).
  Evidence for the pathway: experimental (PMID:31637422, PMID:9083101)
Step 3 of 3: Choline/ethanolaminephosphotransferase 1, gene CEPT1, UniProt Q9Y6K0, EC 2.7.8.1, 2.7.8.2, 2.7.8.22
  CDP-ethanolamine + a 1,2-diacyl-sn-glycerol => a 1,2-diacyl-sn-glycero-3-phosphoethanolamine + CMP + H(+) [RHEA:32943] PMID:10191259
  CDP-choline + a 1,2-diacyl-sn-glycerol => a 1,2-diacyl-sn-glycero-3-phosphocholine + CMP + H(+) [RHEA:32939] PMID:10191259, PMID:37137909
  1-O-alkyl-2-acyl-sn-glycerol + CDP-choline => a 1-O-alkyl-2-acyl-sn-glycero-3-phosphocholine + CMP + H(+) [RHEA:36179] PMID:10893425
  a 1-O-(1Z-alkenyl)-2-acyl-sn-glycerol + CDP-choline => a 1-O-(1Z-alkenyl)-2-acyl-sn-glycero-3-phosphocholine + CMP + H(+) [RHEA:36227] PMID:10191259
  1,2-dioctanoyl-sn-glycerol + CDP-choline => 1,2-dioctanoyl-sn-glycero-3-phosphocholine + CMP + H(+) [RHEA:54232] PMID:10191259
  1,2-didecanoyl-sn-glycerol + CDP-choline => 1,2-didecanoyl-sn-glycero-3-phosphocholine + CMP + H(+) [RHEA:54236] PMID:10191259
  CDP-choline + 1,2-di-(9Z-octadecenoyl)-sn-glycerol => 1,2-di-(9Z-octadecenoyl)-sn-glycero-3-phosphocholine + CMP + H(+) [RHEA:54240] PMID:10191259
  1-hexadecanoyl-2-(9Z-octadecenoyl)-sn-glycerol + CDP-choline => 1-hexadecanoyl-2-(9Z-octadecenoyl)-sn-glycero-3-phosphocholine + CMP + H(+) [RHEA:54244] PMID:10191259
  CDP-ethanolamine + 1,2-di-(9Z-octadecenoyl)-sn-glycerol => 1,2-di-(9Z-octadecenoyl)-sn-glycero-3-phosphoethanolamine + CMP + H(+) [RHEA:54248] PMID:10191259
  1-hexadecanoyl-2-(9Z-octadecenoyl)-sn-glycerol + CDP-ethanolamine => 1-hexadecanoyl-2-(9Z-octadecenoyl)-sn-glycero-3-phosphoethanolamine + CMP + H(+) [RHEA:54252] PMID:10191259
  1-hexadecanoyl-2-(4Z,7Z,10Z,13Z,16Z,19Z-docosahexaenoyl)-sn-glycerol + CDP-choline => 1-hexadecanoyl-2-(4Z,7Z,10Z,13Z,16Z,19Z-docosahexaenoyl)-sn-glycero-3-phosphocholine + CMP + H(+) [RHEA:54332] PMID:10191259
  1,2-di-(9Z-hexadecenoyl)-sn-glycerol + CDP-choline => 1,2-di-(9Z-hexadecenoyl)-sn-glycero-3-phosphocholine + CMP + H(+) [RHEA:54336] PMID:10191259
  1,2-di-(9Z-hexadecenoyl)-sn-glycerol + CDP-ethanolamine => 1,2-di-(9Z-hexadecenoyl)-sn-glycero-3-phosphoethanolamine + CMP + H(+) [RHEA:54340] PMID:10191259
  1-O-hexadecyl-2-acetyl-sn-glycerol + CDP-choline => 1-O-hexadecyl-2-acetyl-sn-glycero-3-phosphocholine + CMP + H(+) [RHEA:54348] PMID:10893425
  1-O-hexadecyl-2-(5Z,8Z,11Z,14Z-eicosatetraenoyl)-sn-glycerol + CDP-choline => 1-O-hexadecyl-2-(5Z,8Z,11Z,14Z)-eicosatetraenoyl-sn-glycero-3-phosphocholine + CMP + H(+) [RHEA:54352] PMID:10893425
  Cofactors: Mg(2+), Mn(2+)
  Location: Endoplasmic reticulum membrane; Multi-pass membrane protein. Nucleus membrane; Multi-pass membrane protein
  Evidence for the pathway: experimental (PMID:10191259, PMID:10893425)
Step 3 of 3: Ethanolaminephosphotransferase 1, gene SELENOI, UniProt Q9C0D9, EC 2.7.8.1
  CDP-ethanolamine + a 1,2-diacyl-sn-glycerol => a 1,2-diacyl-sn-glycero-3-phosphoethanolamine + CMP + H(+) [RHEA:32943] PMID:17132865, PMID:28052917, PMID:29500230
  1-O-alkyl-2-acyl-sn-glycerol + CDP-ethanolamine => a 1-O-alkyl-2-acyl-sn-glycero-3-phosphoethanolamine + CMP + H(+) [RHEA:36187] PMID:29500230
  Cofactors: Mg(2+), Mn(2+)
  Location: Endoplasmic reticulum membrane; Multi-pass membrane protein
  Evidence for the pathway: experimental (PMID:28052917, PMID:29500230)

Pathway: phosphatidylethanolamine biosynthesis (phospholipid metabolism) in Homo sapiens (Human).
